Compound: 2,3',5-Trichlorobiphenyl
KEGG compound C14358
Also called: PCB 26

Properties
  Formula: C12H7Cl3
  Exact mass: 255.9613
  Mol weight: 257.54

Cross-references
  CAS: 38444-81-4
  PubChem: 17395358
  ChEBI: 34215
  NIKKAJI: J150.409F
